MNXR200867: reaction in the MetaNetX namespace

Reaction: (4E,8E)-10-(4-hydroxy-6-methoxy-7-methyl-3-oxo-1,3-dihydro-2-benzofuran-5-yl)-4,8-dimethyldeca-4,8-dienoyl-CoA (MNXM1128726) + O2 (MNXM735438) = (2E,4E,8E)-10-(4-hydroxy-6-methoxy-7-methyl-3-oxo-1,3-dihydro-2-benzofuran-5-yl)-4,8-dimethyldeca-2,4,8-trienoyl-CoA (MNXM1128978) + H2O2 (MNXM732620)
Mass and charge balanced.
Compounds:
- (4E,8E)-10-(4-hydroxy-6-methoxy-7-methyl-3-oxo-1,3-dihydro-2-benzofuran-5-yl)-4,8-dimethyldeca-4,8-dienoyl-CoA (MNXM1128726; chebi:167446), C43H58N7O21P3S, charge -4, SMILES COC1=C(C/C=C(\C)CC/C=C(\C)CCC(=O)SCCNC(=O)CCNC(=O)[C@H](O)C(C)(C)COP(=O)([O-])OP(=O)([O-])OC[C@H]2O[C@@H](N3C=NC4=C3N=CN=C4N)[C@H](O)[C@@H]2OP(=O)([O-])[O-])C(O)=C2C(=O)OCC2=C1C
- O2 (MNXM735438; chebi:15379), O2, charge 0, SMILES O=O
- (2E,4E,8E)-10-(4-hydroxy-6-methoxy-7-methyl-3-oxo-1,3-dihydro-2-benzofuran-5-yl)-4,8-dimethyldeca-2,4,8-trienoyl-CoA (MNXM1128978; chebi:167862), C43H56N7O21P3S, charge -4, SMILES COC1=C(C/C=C(\C)CC/C=C(C)/C=C/C(=O)SCCNC(=O)CCNC(=O)[C@H](O)C(C)(C)COP(=O)([O-])OP(=O)([O-])OC[C@H]2O[C@@H](N3C=NC4=C3N=CN=C4N)[C@H](O)[C@@H]2OP(=O)([O-])[O-])C(O)=C2C(=O)OCC2=C1C
- H2O2 (MNXM732620; chebi:16240), H2O2, charge 0, SMILES [H]OO[H]

The same reaction in each source database:
- Rhea 67212: (4E,8E)-10-(4-hydroxy-6-methoxy-7-methyl-3-oxo-1,3-dihydro-2-benzofuran-5-yl)-4,8-dimethyldeca-4,8-dienoyl-CoA + O2 = (2E,4E,8E)-10-(4-hydroxy-6-methoxy-7-methyl-3-oxo-1,3-dihydro-2-benzofuran-5-yl)-4,8-dimethyldeca-2,4,8-trienoyl-CoA + H2O2
